Triclosan
KEGG compound C12059

[Properties]
- Formula: C12H7Cl3O2
- Exact mass: 287.9512
- Mol weight: 289.54

[Comment]
- Same as: D06226

[Cross-references]
- CAS: 3380-34-5
- PubChem: 14214
- ChEBI: 164200
- PDB-CCD: TCL[PDBj]
- J-GLOBAL: J7.727E
